Schematic representation of the diverse regulatory systems that modulate T6S expression and activation in assorted bacteria
Structure and Regulation of the Type VI Secretion System. Julie M. Silverman, et al. Annu Rev Microbiol. ;66:453-472. PMC3595004, F3

Schematic representation of the diverse regulatory systems that modulate T6S expression and activation in assorted bacteria. Only those regulatory pathways emphasized in this review are depicted. Pathways are labeled A–E corresponding to the order of their presentation in the text. (A) Fur represses T6S transcription in the presence of iron. (B) bEBPs function in conjunction with σ54 to activate T6S transcription. (C) The TPP posttranslationally activates T6S in response to surface association. Self- and nonself-derived bacterial signals modulate T6S (D) posttranscriptionally through the Gac/Rsm pathway or (E) transcriptionally via quorum sensing. At right is a target bacterium undergoing intoxication by Tse1–3 effectors (e1–3). Abbreviations: TPP, threonine phosphorylation pathway; bEBP, bacterial enhancer binding protein; T6S, type VI secretion.
